NanR - Bifidobacteriaceae
Bifidobacteriaceae, RegPrecise 3

Biological process: Sialic acid utilization
Effector: Sialic acid
Regulator family: GntR/Others
Regulator type: Transcription factor
Regulation mode: repressor
Genomes: Bifidobacterium longum subsp. infantis ATCC 15697 (9 genes); Bifidobacterium breve DSM 20213 (8 genes); Bifidobacterium gallicum DSM 20093 (6 genes)
Most common sites: ATAAGACGTCTGACGTCTTAT, ATCAGACGTCTGATGTTTCCC, GATATACATCAGATGTCTGAT, ATCAGATGTCTGATGTATAAT, GGGAAACATCAGACGTCTGAT, ATAAGACGTCAGACGTCTTAT

Regulated gene orthologs, most conserved first:
- SSF51658 (Xylose isomerase-like, TIM barrel domain): 3 of 3 genomes (Blon_0643, BIFBRE_01949, BIFGAL_00397)
- nanB (Predicted sialic acid ABC transporter, solute binding component): 3 of 3 genomes (Blon_0647, BIFBRE_01954, BIFGAL_00396)
- nanC (Predicted sialic acid ABC transporter, permease component): 3 of 3 genomes (Blon_0648, BIFBRE_01955, BIFGAL_00395)
- nanD (Predicted sialic acid ABC transporter, permease component and ATP-binding component): 3 of 3 genomes (Blon_0649, BIFBRE_01956, BIFGAL_00394)
- nanF (Predicted sialic acid ABC transporter, ATP binding component): 3 of 3 genomes (Blon_0650, BIFBRE_01957, BIFGAL_00393)
- nanA (N-acetylneuraminate lyase (EC 2.5.1.56)): 3 of 3 genomes (Blon_0651, BIFBRE_01958, BIFGAL_00392)
- nanK (N-acetylmannosamine kinase (EC 2.7.1.60)): 2 of 3 genomes (Blon_0644, BIFBRE_01950)
- nanH (Sialidase (EC 3.2.1.18)): 1 of 3 genomes (Blon_0646)
- nanE (N-acetylmannosamine-6-phosphate 2-epimerase (EC 5.1.3.9)): 1 of 3 genomes (Blon_0645)
- nagB2 (Glucosamine-6-phosphate deaminase (EC 3.5.99.6)): 1 of 3 genomes (BIFBRE_01959)
